MNXR113854: S-adenosyl-L-methionine:L-histidine Nalpha-methyltransferase

Reaction: S-adenosyl-L-homocysteine + H(+) + N(alpha)-methyl-L-histidine = L-histidine + S-adenosyl-L-methionine
Mass and charge balanced.
Compounds:
- S-adenosyl-L-homocysteine (MNXM1102167; chebi:57856), C14H20N6O5S, charge 0, SMILES NC1=NC=NC2=C1N=CN2[C@@H]1O[C@H](CSCC[C@H]([NH3+])C(=O)[O-])[C@@H](O)[C@H]1O
- H(+) (MNXM1; mnx:PROTON), H, charge 1, SMILES [H+]
- N(alpha)-methyl-L-histidine (MNXM92466; chebi:75895), C7H11N3O2, charge 0, SMILES C[NH2+][C@@H](CC1=CNC=N1)C(=O)[O-]
- L-histidine (MNXM1107769; chebi:57595), C6H9N3O2, charge 0, SMILES [NH3+][C@@H](CC1=CNC=N1)C(=O)[O-]
- S-adenosyl-L-methionine (MNXM1363767; chebi:59789), C15H23N6O5S, charge 1, SMILES C[S+](CC[C@H]([NH3+])C(=O)[O-])C[C@H]1O[C@@H](N2C=NC3=C2N=CN=C3N)[C@H](O)[C@@H]1O
EC numbers: 2.1.1.44 (L-histidine N(alpha)-methyltransferase)

The same reaction in each source database:
- KEGG R10523 (S-adenosyl-L-methionine:L-histidine Nalpha-methyltransferase): S-Adenosyl-L-methionine + L-Histidine <=> S-Adenosyl-L-homocysteine + Nalpha-Methylhistidine
- MetaCyc RXN-14438: S-adenosyl-L-methionine + L-histidine => Nalpha-methyl-L-histidine + S-adenosyl-L-homocysteine + H+
- Rhea 38475: L-histidine + S-adenosyl-L-methionine = N(alpha)-methyl-L-histidine + S-adenosyl-L-homocysteine + H(+)
- ModelSEED rxn40299 (S-adenosyl-L-methionine:L-histidine Nalpha-methyltransferase): S-Adenosyl-L-methionine + L-Histidine = S-Adenosyl-homocysteine + H+ + N-Methyl-L-histidine
